Relations of Homo sapiens SIM2 in Comparative Toxicogenomics Database, through Pathway Commons
This database curates links between chemicals and genes. Its gene-to-gene pairs are inferred by rule, often only because both genes are linked to the same chemical, so the cited papers may not show a direct effect.

SIM2 has its expression controlled by NOG [PMID 27188386].
SIM2 is affected by 17beta-estradiol [PMID 31614463]; 2-palmitoylglycerol [PMID 37199045]; Aflatoxin B2 alpha [PMID 30157460]; N(alpha)-methyl-L-tryptophan [PMID 31054353]; S-(1,2-dichlorovinyl)-L-cysteine [PMID 35811015]; arsenite(3-) [PMID 23974009]; benzo[a]pyrene [PMID 27901495, 30157460]; benzo[e]pyrene [PMID 30157460]; bisphenol A [PMID 31601247, 32028606]; cisplatin [PMID 27392435]; clozapine [PMID 34122009]; copper(II) oxide [PMID 22077320]; dorsomorphin [PMID 27188386]; ethylparaben [PMID 37690743]; fulvestrant [PMID 31601247]; geraniol [PMID 27683099]; methapyrilene [PMID 30157460]; nickel atom [PMID 24768652, 25583101]; potassium chromate [PMID 22714537]; silicon dioxide [PMID 25895662]; sodium arsenite [PMID 22714537, 28589171]; trichostatin A [PMID 24935251]; valproic acid [PMID 26272509, 27188386].